# Glucolesquerellin
KEGG compound C17250
Also called: 6-Methylthiohexyl glucosinolate

[Properties]
- Formula: C14H27NO9S3
- Exact mass: 449.0848
- Mol weight: 449.57

[Pathways]
- 2-Oxocarboxylic acid metabolism (map01210)

[Classification]
- Phytochemical compounds > Amino acid related compounds > Glucosinolates > Glucosinolates derived from methionine
- Glycosides > S-glycosides

[Cross-references]
- PubChem: 96023657
- NIKKAJI: J2.736.863H
